Biomarkers of Everolimus Sensitivity in Hormone Receptor-Positive Breast Cancer
Biomarkers of Everolimus Sensitivity in Hormone Receptor-Positive Breast Cancer. Zongbi Yi, et al. J Breast Cancer. 2017 Dec;20(4):321-326. PMC5743990, F1

PI3K=phosphatidylinositol 3-kinase; mTOR=mammalian target of rapamycin; ER=estrogen receptor; IRS=insulin-receptor substrate; PTEN=phosphatase and tensin homolog; Erk=extracellular signal-regulated kinase; 4E-BPI=4E-binding protein 1; S6K1=ribosomal protein S6 kinase.
